MNXR205483: reaction in the MetaNetX namespace

Reaction: NADH (MNXM10) + 3-Oxotridecanoyl-CoA (MNXM1554233) + H(+) (MNXM1) = 3-hydroxytridecanoyl-CoA (MNXM1554193) + NAD(+) (MNXM8)
Mass and charge balanced.

The same reaction in each source database:
- VMH HMR_3188: Nicotinamide adenine dinucleotide + 3-Hydroxytridecanoyl Coenzyme A => h + Nicotinamide adenine dinucleotide - reduced + 3-Oxotridecanoyl Coenzyme A
